an alpha-Kdo-(2->6)-lipid IVA (cpd39488) in ModelSEED biochemistry

formula C32H45N2O30P2R4, charge -5; SMILES *[C@@H](O)CC(=O)N[C@H]1[C@H](OC[C@H]2O[C@H](OP(=O)([O-])[O-])[C@H](NC(=O)C[C@@H](*)O)[C@@H](OC(=O)C[C@@H](*)O)[C@@H]2O)O[C@H](CO[C@]2(C(=O)[O-])C[C@@H](O)[C@@H](O)[C@@H]([C@H](O)CO)O2)[C@@H](OP(=O)([O-])[O-])[C@@H]1OC(=O)C[C@@H](*)O

ChEBI 176428

Formed in:
- CMP-KDO + a lipid IVA <=> CMP + H+ + an alpha-Kdo-(2->6)-lipid IVA (rxn56410)
Consumed in:
- CMP-KDO + an alpha-Kdo-(2->6)-lipid IVA <=> CMP + H+ + an alpha-Kdo-(2->4)-alpha-Kdo-(2->6)-lipid IVA (rxn56705)